(R)-N-(furan-2-ylmethyl)-2-(2-methoxyphenyl)-2-(2-oxo-1,2-dihydroquinoline-6-sulfonamido)-N-(thiophen-2-ylmethyl)acetamide
Homo sapiens, Comparative Toxicogenomics Database, MeSH C000731137

Interactions in context:
- (R)-N-(furan-2-ylmethyl)-2-(2-methoxyphenyl)-2-(2-oxo-1,2-dihydroquinoline-6-sulfonamido)-N-(thiophen-2-ylmethyl)acetamide inhibits the reaction [sodium arsenite results in decreased phosphorylation of AKT1 protein] (PMID 38734222)
- (R)-N-(furan-2-ylmethyl)-2-(2-methoxyphenyl)-2-(2-oxo-1,2-dihydroquinoline-6-sulfonamido)-N-(thiophen-2-ylmethyl)acetamide inhibits the reaction [sodium arsenite results in increased phosphorylation of GSK3B protein] (PMID 38734222)
- (R)-N-(furan-2-ylmethyl)-2-(2-methoxyphenyl)-2-(2-oxo-1,2-dihydroquinoline-6-sulfonamido)-N-(thiophen-2-ylmethyl)acetamide inhibits the reaction [sodium arsenite results in increased lipidation of MAP1LC3B protein] (PMID 38734222)
- (R)-N-(furan-2-ylmethyl)-2-(2-methoxyphenyl)-2-(2-oxo-1,2-dihydroquinoline-6-sulfonamido)-N-(thiophen-2-ylmethyl)acetamide inhibits the reaction [sodium arsenite results in decreased phosphorylation of MTOR protein] (PMID 38734222)
- (R)-N-(furan-2-ylmethyl)-2-(2-methoxyphenyl)-2-(2-oxo-1,2-dihydroquinoline-6-sulfonamido)-N-(thiophen-2-ylmethyl)acetamide inhibits the reaction [sodium arsenite results in increased phosphorylation of PRKAG2 protein] (PMID 38734222)
- (R)-N-(furan-2-ylmethyl)-2-(2-methoxyphenyl)-2-(2-oxo-1,2-dihydroquinoline-6-sulfonamido)-N-(thiophen-2-ylmethyl)acetamide inhibits the reaction [sodium arsenite results in increased expression of SQSTM1 protein] (PMID 38734222)

Effects on cell and tissue processes:
- (R)-N-(furan-2-ylmethyl)-2-(2-methoxyphenyl)-2-(2-oxo-1,2-dihydroquinoline-6-sulfonamido)-N-(thiophen-2-ylmethyl)acetamide inhibits the reaction [[sodium arsenite affects glucose import] which results in decreased uptake of Glucose], in Hep G2 Cells (PMID 38734222)
- (R)-N-(furan-2-ylmethyl)-2-(2-methoxyphenyl)-2-(2-oxo-1,2-dihydroquinoline-6-sulfonamido)-N-(thiophen-2-ylmethyl)acetamide inhibits the reaction [sodium arsenite results in increased protein O-linked glycosylation], in Hep G2 Cells (PMID 38734222)
